Urea degradation in Nostoc sp. (strain PCC 7120 / SAG 25.82 / UTEX 2576)

Class: Nitrogen metabolism

Sub-pathway: CO(2) and NH(3) from urea (urease route)
Step 1 of 1: Urease subunit gamma, gene ureA (alr3667), UniProt Q8YQZ3, EC 3.5.1.5
  urea + 2 H2O + H(+) = hydrogencarbonate + 2 NH4(+) [RHEA:20557]
  Location: Cytoplasm
  Evidence for the pathway: by sequence model
Step 1 of 1: Urease subunit beta, gene ureB (alr3668), UniProt Q8YQZ2, EC 3.5.1.5
  urea + 2 H2O + H(+) = hydrogencarbonate + 2 NH4(+) [RHEA:20557]
  Location: Cytoplasm
  Evidence for the pathway: by sequence model
Step 1 of 1: Urease subunit alpha, gene ureC (alr3670), UniProt Q8YQZ0, EC 3.5.1.5
  urea + 2 H2O + H(+) = hydrogencarbonate + 2 NH4(+) [RHEA:20557]
  Cofactors: Ni cation
  Location: Cytoplasm
  Evidence for the pathway: by sequence model
